L-leucine degradation III

Source: MetaCyc pathway diagram

Identifier: PWY-5076

Processes:
1. leu + 2-oxoglutarate <=> glu + 4-methyl-2-oxopentanoate
   catalysed by: TyrB (needs or is activated by PLP) (inhibited by leu, tyr, 3-methyl-2-oxobutanoate); IlvE; tryptophan aminotransferase [cytoplasm]; branched-chain amino acid aminotransferase
2. 4-methyl-2-oxopentanoate + H+ => CO2 + 3-methylbutanal
   catalysed by: 2-keto-methylvalerate decarboxylase / keto-isocaproate decarboxylase; KdcA
3. 3-methylbutanal + NADH + H+ => NAD+ + 3-methylbutanol
   catalysed by: alcohol dehydrogenase I; alcohol dehydrogenase II; alcohol dehydrogenase 2; alcohol dehydrogenase IV; S-hydroxymethyl-glutathione dehydrogenase/S-nitrosoglutathione dehydrogenase; alcohol dehydrogenase III; alcohol dehydrogenase V
